Organism: Corynebacterium amycolatum SK46
Source: RegPrecise 3
Regulator type: Transcription factor
Regulation mode: repressor
Size: 6 genes in 3 operons
Method: comparative genomics reconstruction; positions are relative to the first gene's start codon

Regulated operons:
- bioA-bioD. Site: CCCGAACGTCGTTCAAG at -50 (score 4.7). Genes: bioA (CORAM0001_1898): Adenosylmethionine-8-amino-7-oxononanoate aminotransferase (EC 2.6.1.62); bioD (CORAM0001_1897): Dethiobiotin synthetase (EC 6.3.3.3).
- bioY-bioM-bioN. Site: CCTGAACAGTGCTCAAC at -30 (score 5). Genes: bioY (CORAM0001_0836): Substrate-specific component BioY of biotin ECF transporter; bioM (CORAM0001_0835): ATPase component BioM of energizing module of biotin ECF transporter; bioN (CORAM0001_0834): Transmembrane component BioN of energizing module of biotin ECF transporter.
- bioWF. Site: CTTGAACAGTGTTAAAG at -47 (score 5.5). Genes: bioWF (CORAM0001_0217): 8-amino-7-oxononanoate synthase (EC 2.3.1.47) / Pimeloyl-CoA synthase (EC 6.2.1.14).

Regulon: BioQ regulon
Biological process: Biotin biosynthesis
Effector: Biotin
Regulator family: TetR
Regulator locus tag: CORAM0001_1067
Regulog: BioQ - Corynebacteriaceae
